MNXR144385: cytokinin 7-beta-glucosyltransferase

Reaction: UDP (MNXM1102128) + Dihydrozeatin-7-beta-D-glucoside (MNXM167648) = UDP-alpha-D-glucose (MNXM1364019) + dihydrozeatin (MNXM1371432)
Not balanced or not checked.
EC numbers: 2.4.1.118 (cytokinin 7-beta-glucosyltransferase)

The same reaction in each source database:
- SABIO-RK 13127: UDPglucose + Dihydrozeatin = UDP + Dihydrozeatin-7-beta-D-glucoside
